Ortholog: solute carrier organic anion transporter family, member 2B
KEGG ortholog K14352
Symbol: SLCO2B

Pathways
  Folate transport and metabolism (map04981)

Functional classification
  KEGG Orthology (KO) > Brite Hierarchies > Protein families: signaling and cellular processes > Transporters
  Transporters > Solute carrier family (SLC) > SLC21/ASLCO: Organic anion transporter

Genes in model organisms
  Homo sapiens (human): SLCO2B1
  Mus musculus (house mouse): Slco2b1
  Rattus norvegicus (rat): Slco2b1
  Danio rerio (zebrafish): slco2b1

Cross-references
  GO: 0015347
  TC: 2.A.60.1.7

References
  Hagenbuch B and Meier PJ. Organic anion transporting polypeptides of the OATP/ SLC21 family: phylogenetic classification as OATP/ SLCO superfamily, new nomenclature and molecular/functional properties. Pflugers Arch 447:653-65 (2004) doi:10.1007/s00424-003-1168-y
